# HNF4G (hepatocyte nuclear factor 4 gamma)

Organism: Homo sapiens
Source: CollecTRI2
Regulator class: DNA-binding transcription factor
Content: signed links from curated resources and from text mining of abstracts (ExTRI2); counts in brackets are statements of an increase or a decrease

Activated targets (20):
- AFP (alpha fetoprotein): TRRUST, SIGNOR (3 up, 0 down); PMID 9792724
- AKR1C4 (aldo-keto reductase family 1 member C4): ExTRI2, HTRI, TRRUST, TFactS, SIGNOR, GEREDB, DoRothEA_A (5 up, 0 down); PMID 11284743, 12220531, 2044952, 12544512
- APOB (apolipoprotein B): ExTRI2; PMID 34647524
- APOC3 (apolipoprotein C3): GEREDB; PMID 10995777
- CD44 (CD44 molecule (IN blood group)): ExTRI2 (2 up, 0 down); PMID 34794218
- CES1 (carboxylesterase 1): ExTRI2; PMID 36924494
- CLDN5 (claudin 5): ExTRI2; PMID 34819492
- CYP2D6 (cytochrome P450 family 2 subfamily D member 6 (gene/pseudogene)): TRRUST, DoRothEA_A (2 up, 0 down); PMID 11752221
- HAS2 (hyaluronan synthase 2): ExTRI2, GOA, SIGNOR (6 up, 0 down); PMID 23896584
- IGF2BP2 (insulin like growth factor 2 mRNA binding protein 2): ExTRI2 (2 up, 0 down); PMID 36607591, 33758932
- MAPK6 (mitogen-activated protein kinase 6): ExTRI2 (3 up, 0 down); PMID 36923501
- MMP2 (matrix metallopeptidase 2): ExTRI2; PMID 36607591
- MTTP (microsomal triglyceride transfer protein): ExTRI2; PMID 34647524
- NRP1 (neuropilin 1): ExTRI2 (3 up, 0 down); PMID 36817051
- OCLN (occludin): ExTRI2; PMID 34819492
- PCNA (proliferating cell nuclear antigen): ExTRI2; PMID 36607591
- SCARB1 (scavenger receptor class B member 1): ExTRI2; PMID 34647524
- SLC27A4 (solute carrier family 27 member 4): ExTRI2; PMID 34647524
- TJP1 (tight junction protein 1): ExTRI2; PMID 34819492
- VIL1 (villin 1): ExTRI2; PMID 25800782

Repressed targets (4):
- GCG (glucagon): ExTRI2; PMID 34647524
- GNG12 (G protein subunit gamma 12): ExTRI2; PMID 34158627
- PTK2 (protein tyrosine kinase 2): ExTRI2; PMID 34158627
- TFF3 (trefoil factor 3): ExTRI2; PMID 25800782

Targets with no sign in the literature, given a positive sign by the database's default rules (8):
- AGT (angiotensinogen): GEREDB; PMID 10574924
- APOA4 (apolipoprotein A4): DoRothEA_A; PMID 12105231
- HNF1A (HNF1 homeobox A): GEREDB; PMID 10331424
- HSD17B7 (hydroxysteroid 17-beta dehydrogenase 7): GEREDB; PMID 16901934
- PKLR (pyruvate kinase L/R): ExTRI2; PMID 11717395
- SERPINA1 (serpin family A member 1): DoRothEA_A
- SHBG (sex hormone binding globulin): DoRothEA_A; PMID 15574421
- SLC2A2 (solute carrier family 2 member 2): ExTRI2; PMID 11717395
